# peptidylprolyl isomerase
EC 5.2.1.8
Class: Isomerases > cis-trans-Isomerases > cis-trans Isomerases (only sub-subclass identified to date)
Systematic name: peptidylproline cis-trans-isomerase
Also called: PPIase; cyclophilin [misleading, see comments]; peptide bond isomerase; peptidyl-prolyl cis-trans isomerase

Reaction:
  peptidylproline (omega=180) = peptidylproline (omega=0)

Reactions in KEGG:
  Peptidylproline (omega=180) <=> Peptidylproline (omega=0) (R04273)

Substrates:
  peptidylproline (omega=180)

Products:
  peptidylproline (omega=0)

Comment:
  The first type of this enzyme found [1] proved to be the protein cyclophilin, which binds the immunosuppressant cyclosporin A. Other distinct families of the enzyme exist, one being FK-506 binding proteins (FKBP) and another that includes parvulin from Escherichia coli. The three families are structurally unrelated and can be distinguished by being inhibited by cyclosporin A, FK-506 and 5-hydroxy-1,4-naphthoquinone, respectively.

Orthologs:
  peptidyl-prolyl cis-trans isomerase-like 4 (PPIL4, K12735): human PPIL4; Arabidopsis CYP59
  peptidyl-prolyl cis-trans isomerase NIMA-interacting 1 (PIN1, K09578): human PIN1; budding yeast ESS1; Arabidopsis PIN1AT
  foldase protein PrsA (prsA, K07533)
  FKBP-type peptidyl-prolyl cis-trans isomerase FkpA (fkpA, K03772): E. coli fkpA
  FK506-binding protein 6 (FKBP6, K09572): human FKBP6
  FKBP-type peptidyl-prolyl cis-trans isomerase SlpA (slpA, K03774): E. coli fkpB
  peptidyl-prolyl isomerase G (cyclophilin G) (PPIG, K09566): human PPIG; Arabidopsis AT3G63400, AT4G32420
  peptidyl-prolyl cis-trans isomerase SDCCAG10 (SDCCAG10, K12737): human CWC27; budding yeast CWC27; Arabidopsis AT4G33060
  FK506-binding nuclear protein (FPR3_4, K14826): budding yeast FPR4, FPR3; Arabidopsis AT3G12340, FKBP53
  peptidylprolyl isomerase domain and WD repeat-containing protein 1 (PPWD1, K12736): human PPWD1; Arabidopsis CYP71
  peptidylprolyl cis-trans isomerase A-like 4 (PPIAL4, K12738): human PPIAL4G, PPIAL4D, PPIAL4A, PPIAL4C, PPIAL4F, PPIAL4E
  FK506-binding protein 9/10 (FKBP9_10, K09575): human FKBP9, FKBP10
  peptidyl-prolyl isomerase C (cyclophilin C) (PPIC, CYPC, K09563): human PPIC
  FK506-binding protein 11 (FKBP11, K09576): human FKBP11
  peptidyl-prolyl cis-trans isomerase-like 2 (PPIL2, CYC4, K10598): human PPIL2; Arabidopsis PUB49
  peptidylprolyl isomerase (K01802): budding yeast CPR4, CPR1, CPR3, CPR8; Arabidopsis AT1G20810, ROC3, AT2G21130, CYP5, AT2G43560, AT3G22920, AT3G55520, AT3G55920, ROC2, ROC5, ROC1, PnsL4, AT5G05420, FKBP13, AT5G48570, ROC7, FKBP12
  peptidyl-prolyl isomerase D (PPID, CYPD, K05864): human PPID; budding yeast CPR7, CPR6; Arabidopsis SQN
  FK506-binding protein 7 (FKBP7, K09573): human FKBP7
  FKBP-type peptidyl-prolyl cis-trans isomerase SlyD (slyD, K03775): E. coli slyD
  peptidyl-prolyl cis-trans isomerase SurA (surA, K03771): E. coli surA
  peptidyl-prolyl cis-trans isomerase D (ppiD, K03770): E. coli ppiD
  peptidyl-prolyl cis-trans isomerase C (ppiC, K03769): E. coli ppiC
  peptidylprolyl isomerase (cyclophilin 38) (CYP38, K27682): Arabidopsis CYP38
  peptidyl-prolyl cis-trans isomerase-like 6 (PPIL6, K12739): human PPIL6
  peptidyl-prolyl isomerase H (cyclophilin H) (PPIH, CYPH, K09567): human PPIH; Arabidopsis AT2G38730
  peptidyl-prolyl cis-trans isomerase B (cyclophilin B) (PPIB, ppiB, K03768): human PPIB; budding yeast CPR5, CPR2; Arabidopsis AT1G74070, ROC4, Pnsl5, AT5G35100; E. coli ppiB
  peptidyl-prolyl isomerase F (cyclophilin D) (PPIF, K09565): human PPIF
  FKBP-type peptidyl-prolyl cis-trans isomerase FklB (fklB, K03773): E. coli fklB
  peptidyl-prolyl cis-trans isomerase NIMA-interacting 4 (PIN4, K09579): human PIN4; Arabidopsis AT1G26550
  FK506-binding protein 3 (FKBP3, K09570): human FKBP3
  FK506-binding protein 2 (FKBP2, K09569): human FKBP2; budding yeast FPR2; Arabidopsis FKBP15-1, FKBP15-2
  FK506-binding protein 8 (FKBP8, K09574): human FKBP8
  FK506-binding protein 4/5 (FKBP4_5, K09571): human FKBP4, FKBP5; Arabidopsis ROF1
  peptidyl-prolyl cis-trans isomerase-like 3 (PPIL3, K12734): human PPIL3; Arabidopsis AT1G01940
  FK506-binding protein 14 (FKBP14, K09577): human FKBP14
  peptidyl-prolyl cis-trans isomerase A (cyclophilin A) (PPIA, K03767): human PPIAL4H, PPIAP40, PPIAP59, PPIA, PPIAL4G, PPIAL4D, PPIAL4A, PPIAL4C, PPIAL4F, PPIAL4E; E. coli ppiA
  peptidyl-prolyl isomerase E (cyclophilin E) (PPIE, K09564): human PPIE
  FK506-binding protein 1 (FKBP1, K09568): human FKBP1A, FKBP1B, FKBP1C; budding yeast FPR1
  peptidyl-prolyl cis-trans isomerase-like 1 (PPIL1, K12733): human PPIL1; Arabidopsis AT2G36130

History:
  EC 5.2.1.8 created 1989, modified 2002

References:
  Fischer G and Bang H. The refolding of urea-denatured ribonuclease A is catalyzed by peptidyl-prolyl cis-trans isomerase. Biochim Biophys Acta 828:39-42 (1985) PMID:3882150
  Fischer G et al. [Determination of enzymatic catalysis for the cis-trans-isomerization of peptide binding in proline-containing peptides] Biomed Biochim Acta 43:1101-11 (1984) PMID:6395866
  Fischer G et al. Cyclophilin and peptidyl-prolyl cis-trans isomerase are probably identical proteins. Nature 337:476-8 (1989) PMID:2492638
  Takahashi N et al. Peptidyl-prolyl cis-trans isomerase is the cyclosporin A-binding protein cyclophilin. Nature 337:473-5 (1989) PMID:2644542
  Hennig L et al. Selective inactivation of parvulin-like peptidyl-prolyl cis/trans isomerases by juglone. Biochemistry 37:5953-60 (1998) PMID:9558330
  Fischer G. Peptidyl-prolyl cis/trans isomerases and their effectors. Angew Chem Int Ed Engl 33:1415-1436 (1994)
  Harrison RK and Stein RL. Substrate specificities of the peptidyl prolyl cis-trans isomerase activities of cyclophilin and FK-506 binding protein: evidence for the existence of a family of distinct enzymes. Biochemistry 29:3813-6 (1990) PMID:1693856
  Eisenmesser EZ et al. Enzyme dynamics during catalysis. Science 295:1520-3 (2002) PMID:11859194
